Relations of Homo sapiens PTRH2 in Comparative Toxicogenomics Database, through Pathway Commons
This database curates links between chemicals and genes. Its gene-to-gene pairs are inferred by rule, often only because both genes are linked to the same chemical, so the cited papers may not show a direct effect.

PTRH2 has its expression controlled by PIK3CA [PMID 20453058].
PTRH2 is affected by 17beta-estradiol [PMID 20106945, 31614463]; Arsenic Trioxide [PMID 14703492]; Bisphenol B [PMID 34186270]; CGP 52608 [PMID 28238834]; FR900359 [PMID 37730182]; Resveratrol [PMID 23557933]; aflatoxin B1 [PMID 27153756]; aristolochic acid A [PMID 33212167]; atrazine [PMID 22378314, 25929836]; benzo[a]pyrene [PMID 27901495]; benzoates [PMID 29472718]; bisphenol A [PMID 30903817]; coumarin [PMID 35688186]; cyclosporin A [PMID 20106945, 25562108, 27989131]; dicrotophos [PMID 28302478]; doxorubicin [PMID 29803840]; hydrogen peroxide [PMID 20044591]; isotretinoin [PMID 20436886]; ivermectin [PMID 32959892]; methylmercury chloride [PMID 28001369]; motexafin gadolinium [PMID 16357179]; ochratoxin A [PMID 26861962]; ribonucleotide; sunitinib [PMID 31533062]; tert-butyl hydroperoxide [PMID 15336504].
PTRH2 is affected by valproic acid [PMID 25979313]; zinc acetate [PMID 16357179].
PTRH2 is in a complex with RORA.